Curated chemical-gene interactions, Comparative Toxicogenomics Database
Organism: organism not stated

Interactions in context:
- the compound binds to and results in decreased activity of DRD2 protein (PMID 16005579)
- the compound binds to and results in decreased activity of DRD3 protein (PMID 11249586, 15858839)
- the compound binds to and results in increased activity of DRD3 protein (PMID 10683862, 11249586, 15858839)

Compound: BP 897 (MeSH C120565)
